# Calafatimine
KEGG compound C09369

Properties:
Formula: C38H40N2O7
Exact mass: 636.2836
Mol weight: 636.73

Classification:
Phytochemical compounds > Alkaloids > Alkaloids derived from tyrosine > Isoquinoline alkaloids

Cross-references:
CAS: 77793-42-1
PubChem: 11560
ChEBI: 3300
KNApSAcK: C00001826
NIKKAJI: J2.424.637J
